PTPN1
Organism: Homo sapiens
Identifier: P18031
Protein name: Tyrosine-protein phosphatase non-receptor type 1

Regulation collected from pathway and interaction resources:
INSR (Insulin receptor) activates or inhibits PTPN1 [Adhesome, BEL-Large-Corpus, DIP, DOMINO, HINT, HPRD, HPRD-phos, InnateDB, IntAct, Li2012, Lit-BM-17, NetworKIN, PhosphoPoint, PhosphoSite, RLIMS-P, SIGNOR, SPIKE, Wang, iPTMnet, phosphoELM; PMID 10592173, 10751417, 10807907, 11163213, 11506178, 11579209, 11726652, 12237455, 12612081, 12634852, 14722096, 15588987, 16271887, 16582879, 16926280, 17092689, 17159996, 17481567, 19029027, 21806020, 8702689, 8999839, 9355745, 8826975, 11106648, 17570479, 15212693]
EGFR (Epidermal growth factor receptor) activates (majority of sources) or inhibits PTPN1 [BioGRID, DOMINO, HINT, HPRD, InnateDB, IntAct, Kinexus, Li2012, Lit-BM-17, NetPath, PhosphoPoint, PhosphoSite, SIGNOR, SPIKE, Sparser, Wang, dbPTM, iPTMnet, phosphoELM; PMID 10889023, 8621392, 9050838, 9355745, 15982634, 24658140, 25402006, 7693694, 11506178, 12573287, 7540771, 25796184, 31980649, 11106648, 8999839, 11223182, 18253097]
PTPN1 (Tyrosine-protein phosphatase non-receptor type 1) inhibits PTPN1 [DEPOD, HINT, NetPath, SIGNOR; PMID 11506178, 11806712, 12119018, 14516196, 16407290, 16916797, 24387659, 24531490, 26214522, 28212750, 35921420, 37086179, 37316570, 38133579, 9050838]
SRC (Proto-oncogene tyrosine-protein kinase Src) inhibits PTPN1 [Adhesome, BioGRID, DOMINO, HINT, HPRD, InnateDB, IntAct, Lit-BM-17, PhosphoPoint, SPIKE; PMID 11007774, 12857726, 15866871, 16115959, 1646596, 16537444, 17092689, 17974954, 9600099, 24387659, 12468645, 8647855, 9261115]
BCAR1 (Breast cancer anti-estrogen resistance protein 1) inhibits PTPN1 [Adhesome, DOMINO, HINT, HPRD, InnateDB, IntAct, SPIKE, Wang; PMID 10889023, 12023880, 15866871, 16644720, 8615784, 8940134, 9407132, 9418872, 15588985]
AKT1 (RAC-alpha serine/threonine-protein kinase) inhibits PTPN1 [Adhesome, HPRD, HPRD-phos, InnateDB, Kinexus, PhosphoPoint, PhosphoSite, SIGNOR, SPIKE, Wang, dbPTM, iPTMnet, phosphoELM; PMID 11579209, 18691976, 10480872, 16189514, 17081983]
CDK1 (Cyclin-dependent kinase 1) activates PTPN1 [BioGRID, HINT, HPRD, Kinexus, PhosphoPoint, PhosphoSite, REACH, RLIMS-P, SIGNOR, dbPTM, iPTMnet, phosphoELM; PMID 8491187, 23348582, 9600099, 93259136, 9006942]
CSNK2A1 (Casein kinase II subunit alpha) acts on PTPN1 [HPRD, HPRD-phos, PhosphoPoint, PhosphoSite, SIGNOR, SPIKE, iPTMnet, phosphoELM; PMID 18691976, 20068231, 8491187, 9600099, 93259136]
JAK2 (Tyrosine-protein kinase JAK2) acts on PTPN1 [BioGRID, DOMINO, HINT, HPRD, IntAct, PhosphoPoint, SPIKE; PMID 11694501, 15821101, 11970898, 21806020, 37316570]
PRKCA (Protein kinase C alpha type) activates PTPN1 [Adhesome, HPRD, Kinexus, NetworKIN, PhosphoNetworks, PhosphoSite, SIGNOR, iPTMnet, phosphoELM; PMID 8491187, 93259136, 17570479, 9600099, 22031842]
CAPN1 (Calpain-1 catalytic subunit) inhibits PTPN1 [Adhesome, HINT, InnateDB, IntAct, Lit-BM-17, SPIKE; PMID 12857726, 19712109, 8223493, 9407132]
CLK1 (Dual specificity protein kinase CLK1) activates PTPN1 [HPRD, HPRD-phos, Kinexus, PhosphoNetworks, PhosphoPoint, PhosphoSite, SIGNOR, SPIKE, Wang, dbPTM, iPTMnet, phosphoELM; PMID 10480872, 11579209, 18691976, 23481236]
CSNK2A2 (Casein kinase II subunit alpha') acts on PTPN1 [HINT, HPRD, HPRD-phos, PhosphoPoint, PhosphoSite, SIGNOR, iPTMnet, phosphoELM; PMID 8491187, 9600099, 18691976, 20068231]
FER (Tyrosine-protein kinase Fer) activates PTPN1 [NCI-PID, REACH, SPIKE, Wang; PMID 11106648, 12377785, 15226396, 9786960]
IRS1 (Insulin receptor substrate 1) inhibits PTPN1 [Adhesome, BioGRID, DOMINO, HINT, HPRD, Li2012, SPIKE; PMID 10592173, 10660596, 10751417, 11579209]
PDGFRB (Platelet-derived growth factor receptor beta) acts on PTPN1 [DOMINO, HINT, HPRD, IntAct, Li2012, PhosphoPoint, SPIKE; PMID 9355745, 7545675, 12614164, 19167335]
CAPN2 (Calpain-2 catalytic subunit) inhibits PTPN1 [Adhesome, HINT, HPRD, InnateDB, SPIKE, Wang; PMID 9407132, 9470132, 8223493]
CLK2 (Dual specificity protein kinase CLK2) activates PTPN1 [HPRD, HPRD-phos, InnateDB, Kinexus, PhosphoPoint, PhosphoSite, RLIMS-P, SIGNOR, SPIKE, dbPTM, iPTMnet, phosphoELM; PMID 10480872, 11579209, 18691976]
GSK3B (Glycogen synthase kinase-3 beta) inhibits PTPN1 [DOMINO, HPRD, PhosphoPoint, SIGNOR, SPIKE; PMID 7514173, 21554241, 16189514]
IGF1R (Insulin-like growth factor 1 receptor) acts on PTPN1 [BioGRID, DOMINO, HINT, HPRD, IntAct, Lit-BM-17, PhosphoPoint, SPIKE; PMID 8999839, 15976035, 16926280]
MET (Hepatocyte growth factor receptor) acts on PTPN1 [HINT, IntAct, Li2012, Lit-BM-17, SPIKE; PMID 16537444, 18579758, 22789536]
TYK2 (Non-receptor tyrosine-protein kinase TYK2) acts on PTPN1 [HINT, HPRD, PhosphoPoint, SPIKE; PMID 11694501, 37316570, 16189514]
ACTN1 (Alpha-actinin-1) inhibits PTPN1 [Adhesome, HPRD, SPIKE; PMID 16291744, 17145710]
BCR (Breakpoint cluster region protein) acts on PTPN1 [HINT, HPRD, IntAct, Li2012, PhosphoPoint, SPIKE; PMID 36086954, 9566916]
GRAP (GRB2-related adapter protein) activates PTPN1 [SignaLink3; PMID 10660596, 23331499]
NTRK2 (BDNF/NT-3 growth factors receptor) acts on PTPN1 [BioGRID, HPRD, InnateDB, PhosphoPoint; PMID 25288805, 12237455]
NTRK3 (NT-3 growth factor receptor) acts on PTPN1 [DOMINO, HPRD, InnateDB, PhosphoPoint, SPIKE; PMID 12237455, 16189514]
PTK2 (Focal adhesion kinase 1) acts on PTPN1 [Adhesome, DOMINO, Li2012, SPIKE; PMID 16291744, 9418872]
AKT2 (RAC-beta serine/threonine-protein kinase) inhibits PTPN1 [SIGNOR; PMID 11579209]
CCNB1+CDK1 complex activates PTPN1 [SIGNOR; PMID 23348582]
EGF (Pro-epidermal growth factor) inhibits PTPN1 [Sparser, Wang; PMID 32098194]
EPOR (Erythropoietin receptor) acts on PTPN1 [IntAct, Li2012, SPIKE; PMID 14527337]
ITGA2B+ITGB3 complex activates PTPN1 [SIGNOR; PMID 16115959]
ITGB3 (Integrin beta-3) activates PTPN1 [Adhesome, SPIKE, Wang; PMID 16115959]
LTK (Leukocyte tyrosine kinase receptor) acts on PTPN1 [DOMINO, HPRD, InnateDB, PhosphoPoint, SPIKE; PMID 12237455]
MAPK1 (Mitogen-activated protein kinase 1) acts on PTPN1 [Adhesome, HPRD, PhosphoPoint; PMID 12082107]
MID1 (E3 ubiquitin-protein ligase MID1) inhibits PTPN1 [SIGNOR; PMID 34434118]
NTRK1 (High affinity nerve growth factor receptor) acts on PTPN1 [DOMINO, HPRD, InnateDB, PhosphoPoint, SPIKE; PMID 12237455]
PLK1 (Serine/threonine-protein kinase PLK1) activates PTPN1 [PhosphoSite, REACH, RLIMS-P, SIGNOR, iPTMnet; PMID 23348582]
PRKCG (Protein kinase C gamma type) acts on PTPN1 [HPRD, PhosphoSite, SPIKE, phosphoELM; PMID 17092689]
RHOA (Transforming protein RhoA) inhibits PTPN1 [Adhesome, NCI-PID, Wang; PMID 16644720]
Signalling regulators without a cited paper, each acts on PTPN1: CDK10, CDK11B, CDK12, CDK13, CDK16, CDK17, CDK18, CDK19, CDK2, CDK20, CDK3, CDK4, CDK5, CDK6, CDK7, CDK8, CDK9, PDK1, PRKCB, PRKCD, PRKCE [HPRD, PhosphoSite, phosphoELM]
Signalling regulators without a cited paper, each activates PTPN1: CNTF, IL4, ITGA2B, NFATC2, SPRY2, TXN, YBX1 [Wang]
Signalling regulators without a cited paper, each inhibits PTPN1: INS, NOX4 [Wang]
AR (Androgen receptor) induces transcription of PTPN1 [ExTRI, HTRIdb, TRRUST, DoRothEA confidence D; PMID 22282656, 20610535]
EGR1 (Early growth response protein 1) represses transcription of PTPN1 [ExTRI, GEREDB, NTNU.Curated, PAZAR, DoRothEA confidence D; PMID 11316810]
FOXP3 (Forkhead box protein P3) regulates transcription of PTPN1 [HTRIdb; PMID 20554955]
MECP2 (Methyl-CpG-binding protein 2) represses transcription of PTPN1 [SIGNOR; PMID 26214522]
hsa-miR-210-3p targets the mRNA of PTPN1 [miRTarBase, ncRDeathDB; PMID 19826008, 25016614]
hsa-miR-122a;hsa-miR-122 targets the mRNA of PTPN1 [miRTarBase; PMID 22807119]
hsa-miR-125a targets the mRNA of PTPN1 [miRTarBase; PMID 35401562]
hsa-miR-135a targets the mRNA of PTPN1 [miRTarBase; PMID 35610725]
hsa-miR-210-5p targets the mRNA of PTPN1 [ncRDeathDB; PMID 25016614]
hsa-miR-362-3p targets the mRNA of PTPN1 [miRTarBase; PMID 23280316]
Phosphorylation at Ser50 by AKT1 [HPRD, KEA, PhosphoSite, SIGNOR, dbPTM, phosphoELM; PMID 11579209, 18691976, 10480872, 17081983]; CLK1 [HPRD, KEA, PhosphoNetworks, PhosphoSite, SIGNOR, phosphoELM; PMID 11579209, 18691976, 10480872]; CLK2 [HPRD, KEA, PhosphoSite, RLIMS-P, SIGNOR, phosphoELM; PMID 11579209, 18691976, 10480872]; AKT2 [SIGNOR; PMID 11579209]; PDK1 [HPRD, PhosphoSite, phosphoELM]
Dephosphorylation at Tyr66 by PTPN1 [DEPOD, SIGNOR; PMID 11506178]
Phosphorylation at Tyr66 by INSR [BEL-Large-Corpus, HPRD, KEA, Li2012, PhosphoSite, SIGNOR, phosphoELM; PMID 11506178, 9355745, 11106648, 17570479, 8999839, 15212693]; EGFR [HPRD, KEA, Li2012, PhosphoSite, SIGNOR, Sparser, dbPTM, phosphoELM; PMID 11106648, 11506178, 8999839, 9355745, 11223182]; PTPN1 [SIGNOR; PMID 11506178]
Dephosphorylation at Tyr152 by PTPN1 [DEPOD, SIGNOR; PMID 11506178]
Phosphorylation at Tyr152 by INSR [HPRD, KEA, PhosphoSite, SIGNOR, phosphoELM; PMID 11106648, 11506178, 17570479]; PTPN1 [SIGNOR; PMID 11506178]
Dephosphorylation at Tyr153 by PTPN1 [DEPOD, SIGNOR; PMID 11506178]
Phosphorylation at Tyr153 by INSR [HPRD, KEA, PhosphoSite, SIGNOR, phosphoELM; PMID 11106648, 11506178, 17570479]; PTPN1 [SIGNOR; PMID 11506178]
Phosphorylation at Ser242 by CLK1 [HPRD, KEA, PhosphoSite, SIGNOR, dbPTM; PMID 10480872]; CLK2 [HPRD, KEA, PhosphoSite, SIGNOR, dbPTM; PMID 10480872]
Phosphorylation at Ser243 by CLK1 [HPRD, KEA, PhosphoSite, SIGNOR, dbPTM; PMID 10480872]; CLK2 [HPRD, KEA, PhosphoSite, SIGNOR, dbPTM; PMID 10480872]
Phosphorylation at Ser286 by PLK1 [PhosphoSite, REACH, RLIMS-P, SIGNOR; PMID 23348582]
Phosphorylation at Ser352 by CSNK2A1 [HPRD, KEA, PhosphoSite, phosphoELM; PMID 18691976, 20068231, 9600099, 93259136]; CSNK2A2 [HPRD, KEA, PhosphoSite, phosphoELM; PMID 18691976, 20068231, 9600099]
Phosphorylation at Ser378 by PRKCA [HPRD, KEA, PhosphoNetworks, PhosphoSite, phosphoELM; PMID 17570479, 8491187, 93259136, 9600099]; CSNK2A1 [HPRD, KEA, PhosphoSite, phosphoELM; PMID 9600099, 8491187, 93259136]; CSNK2A2 [HPRD, KEA, PhosphoSite, phosphoELM; PMID 9600099]; PRKCB [HPRD, PhosphoSite, phosphoELM]; PRKCG [HPRD, PhosphoSite, phosphoELM]; PRKCD [HPRD, PhosphoSite, phosphoELM]; PRKCE [HPRD, PhosphoSite, phosphoELM]
Phosphorylation at Ser386 by CDK1 [HPRD, KEA, PhosphoSite, REACH, RLIMS-P, SIGNOR, dbPTM, phosphoELM; PMID 8491187, 93259136, 9600099, 23348582, 9006942]; CSNK2A1 [HPRD, KEA, PhosphoSite, phosphoELM; PMID 8491187, 9600099, 93259136]; CSNK2A2 [HPRD, KEA, PhosphoSite, phosphoELM; PMID 8491187, 9600099]; CCNB1 [REACH, RLIMS-P, SIGNOR; PMID 23348582]; CDK2 [HPRD, PhosphoSite, phosphoELM]; CDK3 [HPRD, PhosphoSite, phosphoELM]; CDK5 [HPRD, PhosphoSite, phosphoELM]; CDK10 [HPRD, PhosphoSite, phosphoELM]; CDK4 [HPRD, PhosphoSite, phosphoELM]; CDK6 [HPRD, PhosphoSite, phosphoELM]; CDK7 [HPRD, PhosphoSite, phosphoELM]; CDK8 [HPRD, PhosphoSite, phosphoELM]; CDK19 [HPRD, PhosphoSite, phosphoELM]; CDK11B [HPRD, PhosphoSite, phosphoELM]; CDK9 [HPRD, PhosphoSite, phosphoELM]; CDK13 [HPRD, PhosphoSite, phosphoELM]; CDK12 [HPRD, PhosphoSite, phosphoELM]; CDK16 [HPRD, PhosphoSite, phosphoELM]; CDK17 [HPRD, PhosphoSite, phosphoELM]; CDK18 [HPRD, PhosphoSite, phosphoELM]; CDK20 [HPRD, PhosphoSite, phosphoELM]
Phosphorylation at Ser393 by PLK1 [PhosphoSite, RLIMS-P; PMID 23348582]
Binding partners, no direction known: ACTA1 [DOMINO, SPIKE; PMID 16291744]; PIAS1 [HPRD, SPIKE; PMID 17159996]; PIN1 [HPRD, SPIKE; PMID 9499405, 16713569]; PXN [Adhesome, SPIKE; PMID 9418872, 12799422]; RRAS2 [HPRD, SPIKE; PMID 11788587, 16189514]

Intercellular roles and location: intracellular, receptor, transmembrane, transmembrane predicted
SIGNOR pathways: Insulin Signaling
NetPath pathways: Epidermal growth factor receptor (EGFR); Leptin; Prolactin
SignaLink pathways: JAK/STAT; Nuclear hormone receptor; Receptor tyrosine kinase